ATP5PD (Homo sapiens): relations recorded in HumanCyc
These relations were computed from reaction records, so a cited paper may support only one of the underlying steps.

ATP5PD catalyses a step that follows the step catalysed by AK1 [PMID 12110673]; AK2 [PMID 195572, 8843353, 9434148, 11485571, 11959398, 12110673 and 1 more]; AK3 [PMID 11485571, 11959398, 12110673, 15528193]; AK4 [PMID 12110673]; AK5 [PMID 10215863, 12110673]; AK7 [PMID 12110673]; AK8 [PMID 12110673]; DNM1 [PMID 12110673]; DNM1L [PMID 12110673]; DNM2 [PMID 12110673]; DNM3 [PMID 12110673]; GUK1 [PMID 8663313, 12110673]; LHPP [PMID 12110673]; LSG1 [PMID 12110673]; MTG1 [PMID 12110673]; NADK [PMID 11594753, 12110673]; NAXD [PMID 12110673, 21994945]; NME1 [PMID 9924799, 12110673]; NME2 [PMID 9924799, 12110673]; NME2P1 [PMID 12110673]; NME3 [PMID 12110673]; NME4 [PMID 9098850, 9099850, 11959398, 12110673, 15528193]; NME5 [PMID 12110673]; NME6 [PMID 12110673]; NME7 [PMID 12110673].
ATP5PD catalyses a step that follows the step catalysed by NOCT [PMID 12110673, 31147539]; NTPCR [PMID 12110673, 17291528]; PPA1 [PMID 12110673]; PPA2 [PMID 12110673]; PRUNE1 [PMID 12110673].
ATP5PD catalyses a step that precedes the step catalysed by ADCY1 [PMID 12110673]; ADCY10 [PMID 12110673]; ADCY2 [PMID 12110673]; ADCY3 [PMID 12110673]; ADCY4 [PMID 12110673]; ADCY5 [PMID 12110673]; ADCY6 [PMID 12110673]; ADCY7 [PMID 12110673]; ADCY8 [PMID 12110673]; ADCY9 [PMID 12110673]; CGAS [PMID 12110673, 30007416]; ENTPD1 [PMID 8529670, 8955160, 12110673]; ENTPD3 [PMID 12110673]; ENTPD8 [PMID 12110673]; NADK [PMID 11594753, 12110673]; NME1 [PMID 9924799, 12110673]; NME2 [PMID 9924799, 12110673]; NME2P1 [PMID 12110673]; NME3 [PMID 12110673]; NME4 [PMID 9098850, 9099850, 11959398, 12110673, 15528193]; NME5 [PMID 12110673]; NME6 [PMID 12110673]; NME7 [PMID 12110673]; OAS1 [PMID 3753689, 12110673]; OAS2 [PMID 3350819, 12110673].
ATP5PD catalyses a step that precedes the step catalysed by OAS3 [PMID 3350819, 9880533, 12110673].